SB 206553
organism not stated, Comparative Toxicogenomics Database, MeSH C094868

SB 206553 results in decreased activity of protein:
- HTR2C (PMID 9085055)

Interactions in context:
- SB 206553 binds to and results in decreased activity of HTR2B protein (PMID 10327425, 16001122)
- SB 206553 binds to and results in decreased activity of HTR2C protein (PMID 10327425, 16001122, 21414306)
